ModelSEED biochemistry: EC 1.11.1

134 reactions.

hydrogen peroxide reductase (thioredoxin) (rxn09296): H2O2 + trdrd <=> 2 H2O + trdox. EC 1.11.1.-; BiGG THDPO, THIORDXi, THIORDXm, THIORDXni, THIORDXp; also called RXN0-267; Thioredoxin, irreversible; thiol peroxidase
tryparedoxin:hydroperoxide oxidoreductase (rxn12050): 2 H+ + ROOH + Tryparedoxin <=> H2O + ROH + Tryparedoxin disulfide. EC 1.11.1.-, 1.11.1.15; KEGG R08360; not balanced as written (CI:-2)
iodide peroxidase (rxn21648): H2O2 + 2 H+ + I- + RH <=> 2 H2O + Iodides. EC 1.11.1.-; MetaCyc RXN-11337; not balanced as written (CI:-1)
hydrogen peroxide reductase (thioredoxin), mitochondrial (rxn30436): H2O2 + trdrd <=> 2 H2O + trdox. EC 1.11.1.-; BiGG THDPO, THIORDXi, THIORDXm, THIORDXni, THIORDXp; also called RXN0-267; Thioredoxin, irreversible; hydrogen peroxide reductase (thioredoxin); thiol peroxidase; obsolete duplicate of rxn09296, rxn30437, rxn30438, rxn32910, rxn32913, rxn32934
Thioredoxin, nuclear, irreversible (rxn30437): H2O2 + trdrd <=> 2 H2O + trdox. EC 1.11.1.-; BiGG THDPO, THIORDXi, THIORDXm, THIORDXni, THIORDXp; also called RXN0-267; Thioredoxin, irreversible; hydrogen peroxide reductase (thioredoxin); thiol peroxidase; obsolete duplicate of rxn09296, rxn30436, rxn30438, rxn32910, rxn32913, rxn32934
hydrogen peroxide reductase (thioredoxin), peroxisomal (rxn30438): H2O2 + trdrd <=> 2 H2O + trdox. EC 1.11.1.-; BiGG THDPO, THIORDXi, THIORDXm, THIORDXni, THIORDXp; also called RXN0-267; Thioredoxin, irreversible; hydrogen peroxide reductase (thioredoxin); thiol peroxidase; obsolete duplicate of rxn09296, rxn30436, rxn30437, rxn32910, rxn32913, rxn32934
RXN0-267 (rxn32910): H2O2 + trdrd <=> 2 H2O + trdox. EC 1.11.1.-; BiGG THDPO, THIORDXi, THIORDXm, THIORDXni, THIORDXp; also called Thioredoxin, irreversible; hydrogen peroxide reductase (thioredoxin); thiol peroxidase; obsolete duplicate of rxn09296, rxn30436, rxn30437, rxn30438, rxn32913, rxn32934
RXN0-267 (rxn32913): H2O2 + trdrd <=> 2 H2O + trdox. EC 1.11.1.-; BiGG THDPO, THIORDXi, THIORDXm, THIORDXni, THIORDXp; also called Thioredoxin, irreversible; hydrogen peroxide reductase (thioredoxin); thiol peroxidase; obsolete duplicate of rxn09296, rxn30436, rxn30437, rxn30438, rxn32910, rxn32934
RXN0-267 (rxn32934): H2O2 + trdrd <=> 2 H2O + trdox. EC 1.11.1.-; BiGG THDPO, THIORDXi, THIORDXm, THIORDXni, THIORDXp; also called Thioredoxin, irreversible; hydrogen peroxide reductase (thioredoxin); thiol peroxidase; obsolete duplicate of rxn09296, rxn30436, rxn30437, rxn30438, rxn32910, rxn32913
unnamed reaction (rxn40553): 8 H+ + 4 Manganese(IV) oxide => 2 H2O + O2 + 2 H2O2 + 4 Mn2+. EC 1.11.1.M1; MetaCyc RXN-18155
unnamed reaction (rxn41011): NADPH + H+ + (4Z,7Z,10Z,13Z,15E,17S,19Z)-17-hydroperoxydocosa-4,7,10,13,15,19-hexaenoate => H2O + NADP + (4Z,7Z,10Z,13Z,15E,17S,19Z)-17-hydroxydocosa-4,7,10,13,15,19-hexaenoate. EC 1.11.1.-; MetaCyc RXN-16206
NADH:hydrogen-peroxide oxidoreductase (rxn00066): NADH + H2O2 + H+ => 2 H2O + NAD. EC 1.11.1.1; KEGG R00090; MetaCyc NADH-PEROXIDASE-RXN; Rhea 18509, 18510, 18511, 18512; also called DPNH peroxidase; NAD peroxidase; NADH peroxidase; NADH-peroxidase
NADPH:hydrogen-peroxide oxidoreductase (rxn00084): NADPH + H2O2 + H+ => 2 H2O + NADP. EC 1.11.1.2; KEGG R00113; MetaCyc NADPH-PEROXIDASE-RXN; Rhea 15173, 15174, 15175, 15176; also called NADP peroxidase; NADPH peroxidase; NADPH2 peroxidase; TPN peroxidase
NADPH peroxidase (rxn32993): NADPH + H2O2 + H+ => 2 H2O + NADP. EC 1.11.1.2; KEGG R00113; MetaCyc NADPH-PEROXIDASE-RXN; Rhea 15173, 15174, 15175, 15176; also called NADP peroxidase; NADPH2 peroxidase; NADPH:hydrogen-peroxide oxidoreductase; TPN peroxidase; obsolete duplicate of rxn00084
Hexadecanoate:hydrogen-peroxide oxidoreductase (rxn01246): 2 H2O2 + H+ + Palmitate => 3 H2O + CO2 + Pentadecanal. EC 1.11.1.3; KEGG R01703; MetaCyc FATTY-ACID-PEROXIDASE-RXN; Rhea 23960, 23961, 23962, 23963; also called fatty-acid peroxidase; long chain fatty acid peroxidase
ferrocytochrome-c:hydrogen-peroxide oxidoreductase (rxn00014): H2O2 + 2 Cytochrome c2+ <=> 2 H2O + 2 Cytochrome c3+. EC 1.11.1.5; KEGG R00017; BiGG CCP, CCP2m, CYCPO; also called Cytochrome c peroxidase; Cytochromecperoxidase
cytochrome-c peroxidase (rxn13687): H2O2 [inside] + 2 Cytochrome c2+ [outside] <=> 2 H2O [inside] + 2 Cytochrome c3+ [outside]. EC 1.11.1.5; BiGG CYCPOe
cytochrome-c peroxidase (rxn19360): H2O2 + 2 H+ + 2 Cytochromes-C-Reduced <=> 2 H2O + 2 Cytochromes-C-Oxidized. EC 1.11.1.5; MetaCyc CYTOCHROME-C-PEROXIDASE-RXN; also called apocytochrome c peroxidase; cytochrome c peroxidase; cytochrome c-551 peroxidase; cytochrome c-H2O oxidoreductase
Cytochrome c peroxidase, mitochondrial (rxn30356): H2O2 + 2 Cytochrome c2+ <=> 2 H2O + 2 Cytochrome c3+. EC 1.11.1.5; KEGG R00017; BiGG CCP, CCP2m, CYCPO; also called Cytochrome c peroxidase; Cytochromecperoxidase; Ferrocytochrome-c:hydrogen-peroxide oxidoreductase; ferrocytochrome-c:hydrogen-peroxide oxidoreductase; obsolete duplicate of rxn00014
Hydorogen-peroxide:hydrogen-peroxide oxidoreductase (rxn01932): 3 O2 + 2 3-Hydroxyanthranilate => 3 H2O2 + Cinnavalininate. EC 1.11.1.6
catalase 3 (SEN2) (rxn06212): 2 O2 + 2 3-Hydroxyanthranilate => 2 H2O2 + 2 H+ + Cinnavalininate. EC 1.11.1.6; also called Hydorogen-peroxide:hydrogen-peroxide oxidoreductase; not balanced as written (CI:2)
RXN66-1.c (rxn26776): H2O2 + Ethanol => 2 H2O + Acetaldehyde. EC 1.11.1.6; MetaCyc RXN66-1
RXN66-1.x (rxn26777): H2O2 + Ethanol => 2 H2O + Acetaldehyde. EC 1.11.1.6; MetaCyc RXN66-1; obsolete duplicate of rxn26776, rxn28877, rxn38673
RXN66-1.m (rxn28877): H2O2 + Ethanol => 2 H2O + Acetaldehyde. EC 1.11.1.6; MetaCyc RXN66-1; obsolete duplicate of rxn26776, rxn26777, rxn38673
RXN66-1.d (rxn38673): H2O2 + Ethanol => 2 H2O + Acetaldehyde. EC 1.11.1.6; MetaCyc RXN66-1; obsolete duplicate of rxn26776, rxn26777, rxn28877
peroxidase, putative (rxn00496): 2-Phenylacetamide => L-Phenylalanine. EC 1.11.1.7; also called Donor:hydrogen-peroxide oxidoreductase; not balanced as written (MI:C:-1/H:-2/O:-1)
extensin peroxidase (rxn20520): H2O2 + Phenolic-Donors <=> 2 H2O + 2 Phenoxyl-rad-of-phenolic-donors. EC 1.11.1.7; MetaCyc PEROXID-RXN; also called Japanese radish peroxidase; MPO; donor:hydrogen-peroxide oxidoreductase; eosinophil peroxidase; not balanced as written (MI:C:6/H:5/O:1/R:1)
extensin peroxidase (rxn20521): H2O2 + Phenolic-Donors <=> 2 H2O + 2 Phenoxyl-rad-of-phenolic-donors. EC 1.11.1.7; MetaCyc PEROXID-RXN; also called Japanese radish peroxidase; MPO; donor:hydrogen-peroxide oxidoreductase; eosinophil peroxidase; not balanced as written (MI:C:6/H:5/O:1/R:1); obsolete duplicate of rxn20520, rxn38250, rxn38251, rxn38252
RXN-8635.c (rxn25049): H2O2 + Betanidin => 2 H2O + betanidin quinone. EC 1.11.1.7; MetaCyc RXN-8635
peroxidase, putative (rxn31237): Coniferol <=> Lignin. EC 1.11.1.7; not balanced as written (CPDFORMERROR)
peroxidase, putative (rxn31247): Sinapyl alcohol <=> Lignin. EC 1.11.1.7; not balanced as written (CPDFORMERROR)
peroxidase, putative (rxn31249): p-Coumaryl alcohol <=> Lignin. EC 1.11.1.7; not balanced as written (CPDFORMERROR)
scopoletin peroxidase (rxn38250): H2O2 + Phenolic-Donors <=> 2 H2O + 2 Phenoxyl-rad-of-phenolic-donors. EC 1.11.1.7; MetaCyc PEROXID-RXN; also called Japanese radish peroxidase; MPO; donor:hydrogen-peroxide oxidoreductase; eosinophil peroxidase; not balanced as written (MI:C:6/H:5/O:1/R:1); obsolete duplicate of rxn20520, rxn20521, rxn38251, rxn38252
scopoletin peroxidase (rxn38251): H2O2 + Phenolic-Donors <=> 2 H2O + 2 Phenoxyl-rad-of-phenolic-donors. EC 1.11.1.7; MetaCyc PEROXID-RXN; also called Japanese radish peroxidase; MPO; donor:hydrogen-peroxide oxidoreductase; eosinophil peroxidase; not balanced as written (MI:C:6/H:5/O:1/R:1); obsolete duplicate of rxn20520, rxn20521, rxn38250, rxn38252
scopoletin peroxidase (rxn38252): H2O2 + Phenolic-Donors <=> 2 H2O + 2 Phenoxyl-rad-of-phenolic-donors. EC 1.11.1.7; MetaCyc PEROXID-RXN; also called Japanese radish peroxidase; MPO; donor:hydrogen-peroxide oxidoreductase; eosinophil peroxidase; not balanced as written (MI:C:6/H:5/O:1/R:1); obsolete duplicate of rxn20520, rxn20521, rxn38250, rxn38251
RXN-8635.d (rxn38460): H2O2 + Betanidin => 2 H2O + betanidin quinone. EC 1.11.1.7; MetaCyc RXN-8635; obsolete duplicate of rxn25049, rxn38461, rxn38462
RXN-8635.e (rxn38461): H2O2 + Betanidin => 2 H2O + betanidin quinone. EC 1.11.1.7; MetaCyc RXN-8635; obsolete duplicate of rxn25049, rxn38460, rxn38462
RXN-8635.n (rxn38462): H2O2 + Betanidin => 2 H2O + betanidin quinone. EC 1.11.1.7; MetaCyc RXN-8635; obsolete duplicate of rxn25049, rxn38460, rxn38461
baicalein peroxidase (rxn41698): H2O2 + Baicalein => 2 H2O + 6,7-dehydrobaicalein. EC 1.11.1.7; MetaCyc RXN-14240
iodide:hydrogen-peroxide oxidoreductase (rxn02022): H2O2 + 2 H+ + 2 I- => 2 H2O + I2. EC 1.11.1.8; KEGG R02810; MetaCyc IODIDE-PEROXIDASE-RXN; Rhea 23336, 23337, 23338, 23339; also called TPO; iodide peroxidase; iodide peroxidase-tyrosine iodinase; iodinase
R03208 (rxn02295): H2O2 + 2 L-Diiodotyrosine => 2 H2O + T4 + Dehydroalanine. EC 1.11.1.8; KEGG R03208; also called Iodide:hydrogen-peroxide oxidoreductase
R03953 (rxn02779): H2O2 + L-Diiodotyrosine + 3-Iodo-L-tyrosine => 2 H2O + Dehydroalanine + T3. EC 1.11.1.8; KEGG R03953; also called Iodide:hydrogen-peroxide oxidoreductase
R03539 (rxn06409): H+ + 3-Iodo-L-tyrosine + HI <=> L-Tyrosine + I2. EC 1.11.1.8; KEGG R03539; also called Iodide:hydrogen-peroxide oxidoreductase
R03973 (rxn06542): H+ + L-Diiodotyrosine + HI <=> I2 + 3-Iodo-L-tyrosine. EC 1.11.1.8; KEGG R03973; also called Iodide:hydrogen-peroxide oxidoreductase
R08520 (rxn12163): I2 + Thyroglobulin L-tyrosine <=> H+ + HI + Thyroglobulin 3-Iodotyrosine. EC 1.11.1.8; KEGG R08520; also called Iodide:hydrogen-peroxide oxidoreductase
R08521 (rxn12164): I2 + Thyroglobulin 3-Iodotyrosine <=> H+ + HI + Thyroglobulin 3,5-diiodotyrosine. EC 1.11.1.8; KEGG R08521; also called Iodide:hydrogen-peroxide oxidoreductase
R08522 (rxn12165): H2O2 + Thyroglobulin 3,5-diiodotyrosine + Thyroglobulin 3-Iodotyrosine <=> 2 H2O + Thyroglobulin triiodothyronine + Thyroglobulin aminoacrylate. EC 1.11.1.8; KEGG R08522; also called Iodide:hydrogen-peroxide oxidoreductase
R08523 (rxn12166): H2O2 + 2 Thyroglobulin 3,5-diiodotyrosine <=> 2 H2O + Thyroglobulin L-thyroxine + Thyroglobulin aminoacrylate. EC 1.11.1.8; KEGG R08523; Rhea 48964, 48965, 48966, 48967; also called Iodide:hydrogen-peroxide oxidoreductase
RXN-10468.c (rxn20940): H2O2 + H+ + I- + Thyroglobulin-L-tyrosines <=> 2 H2O + Thyroglobulin-3-iodotyrosines. EC 1.11.1.8; MetaCyc RXN-10468
RXN-10468.v (rxn20941): H2O2 + H+ + I- + Thyroglobulin-L-tyrosines <=> 2 H2O + Thyroglobulin-3-iodotyrosines. EC 1.11.1.8; MetaCyc RXN-10468; obsolete duplicate of rxn20940
RXN-10469.c (rxn20942): H2O2 + H+ + I- + Thyroglobulin-3-iodotyrosines <=> 2 H2O + Thyroglobulin-3-5-diiodotyrosines. EC 1.11.1.8; MetaCyc RXN-10469
RXN-10469.v (rxn20943): H2O2 + H+ + I- + Thyroglobulin-3-iodotyrosines <=> 2 H2O + Thyroglobulin-3-5-diiodotyrosines. EC 1.11.1.8; MetaCyc RXN-10469; obsolete duplicate of rxn20942
RXN-10470.c (rxn20944): H2O2 + Thyroglobulin-3-5-diiodotyrosines + Thyroglobulin-3-iodotyrosines <=> 2 H2O + H+ + Thyroglobulin-aminoacrylates + Thyroglobulin-triiodothyronines. EC 1.11.1.8; MetaCyc RXN-10470
RXN-10470.v (rxn20945): H2O2 + Thyroglobulin-3-5-diiodotyrosines + Thyroglobulin-3-iodotyrosines <=> 2 H2O + H+ + Thyroglobulin-aminoacrylates + Thyroglobulin-triiodothyronines. EC 1.11.1.8; MetaCyc RXN-10470; obsolete duplicate of rxn20944
RXN-10471.c (rxn20946): H2O2 + 2 Thyroglobulin-3-5-diiodotyrosines <=> 2 H2O + H+ + Thyroglobulin-L-thyroxines + Thyroglobulin-aminoacrylates. EC 1.11.1.8; MetaCyc RXN-10471
RXN-10471.v (rxn20947): H2O2 + 2 Thyroglobulin-3-5-diiodotyrosines <=> 2 H2O + H+ + Thyroglobulin-L-thyroxines + Thyroglobulin-aminoacrylates. EC 1.11.1.8; MetaCyc RXN-10471; obsolete duplicate of rxn20946
glutathione:hydrogen-peroxide oxidoreductase (rxn00205): H2O2 + 2 GSH => 2 H2O + Oxidized glutathione. EC 1.11.1.9; KEGG R00274; MetaCyc GLUTATHIONE-PEROXIDASE-RXN; BiGG GPX1, GPX2, GSHPO, GTHP, GTHPe, GTHPm; Rhea 16833, 16834, 16835, 16836; also called GLUTATHIONE PEROXIDASE 6; GSH peroxidase; Glutathione peroxidase; Glutathione peroxidase 1
Glutathione: 5-HPETE oxidoreductase (rxn04840): 2 GSH + 5(S)-HPETE => H2O + Oxidized glutathione + 5-HETE. EC 1.11.1.9; KEGG R07034; Rhea 48620, 48621, 48622, 48623
Glutathione: 15-HPETE oxidoreductase (rxn04841): 2 GSH + 15(S)-HPETE => H2O + Oxidized glutathione + 15(S)-HETE. EC 1.11.1.9; KEGG R07035
GLUTATHIONE PEROXIDASE 6 (rxn27891): H2O2 + 2 GSH => 2 H2O + Oxidized glutathione. EC 1.11.1.9; KEGG R00274; MetaCyc GLUTATHIONE-PEROXIDASE-RXN; BiGG GPX1, GPX2, GSHPO, GTHP, GTHPe, GTHPm; Rhea 16833, 16834, 16835, 16836; also called GSH peroxidase; Glutathione peroxidase; Glutathione peroxidase 1; Glutathione:hydrogen-peroxide oxidoreductase; obsolete duplicate of rxn00205, rxn33345, rxn33349
Glutathione peroxidase (rxn33345): H2O2 + 2 GSH => 2 H2O + Oxidized glutathione. EC 1.11.1.9; KEGG R00274; MetaCyc GLUTATHIONE-PEROXIDASE-RXN; BiGG GPX1, GPX2, GSHPO, GTHP, GTHPe, GTHPm; Rhea 16833, 16834, 16835, 16836; also called GLUTATHIONE PEROXIDASE 6; GSH peroxidase; Glutathione peroxidase 1; Glutathione:hydrogen-peroxide oxidoreductase; obsolete duplicate of rxn00205, rxn27891, rxn33349
GLUTATHIONE-PEROXIDASE-RXN.d (rxn33349): H2O2 + 2 GSH => 2 H2O + Oxidized glutathione. EC 1.11.1.9; KEGG R00274; MetaCyc GLUTATHIONE-PEROXIDASE-RXN; BiGG GPX1, GPX2, GSHPO, GTHP, GTHPe, GTHPm; Rhea 16833, 16834, 16835, 16836; also called GLUTATHIONE PEROXIDASE 6; GSH peroxidase; Glutathione peroxidase; Glutathione peroxidase 1; obsolete duplicate of rxn00205, rxn27891, rxn33345
Glutathione Peroxidase (rxn34003): 0.5 O2 + 2 GSH => H2O + Oxidized glutathione. EC 1.11.1.9; dG'0 -50.1 +/- 0.5 kcal/mol (eQuilibrator)
unnamed reaction (rxn48170): 2 H2O => H2O2 + 2 GSH. EC 1.11.1.9; MetaCyc GLUTATHIONE-PEROXIDASE-RXN; not balanced as written (MI:C:-20/H:-30/N:-6/O:-12/S:-2|CI:2)
Chloride:hydrogen-peroxide oxidoreductase (rxn05762): H2O2 + 2 H+ + 2 Cl- + 2 RH <=> 2 H2O + 2 RCl. EC 1.11.1.10
chloride:hydrogen-peroxide oxidoreductase (rxn13963): H2O2 + 2 H+ + Cl- + RH <=> 2 H2O + RCl. EC 1.11.1.10; KEGG R00052; not balanced as written (CI:-1)
CPO (rxn19300): H2O2 + 2 H+ + Cl- + RH <=> 2 H2O + Chlorides. EC 1.11.1.10; MetaCyc CHLORIDE-PEROXIDASE-RXN; also called chloride peroxidase; chloride:hydrogen-peroxide oxidoreductase; chloroperoxidase; vanadium haloperoxidase; not balanced as written (CI:-1)
unnamed reaction (rxn46815): H2O2 + 2 H+ + Cl- + RH <=> 2 H2O + Chlorides. EC 1.11.1.10; MetaCyc CHLORIDE-PEROXIDASE-RXN; not balanced as written (CI:-1)
L-ascorbate:hydrogen-peroxide oxidoreductase (rxn00444): H2O2 + L-Ascorbate + H+ => 2 H2O + Dehydroascorbate. EC 1.11.1.11; KEGG R00644; MetaCyc RXN-12440; also called Ascorbic acid peroxidase; L-ascorbate peroxidase; L-ascorbic acid peroxidase; L-ascorbic acid-specific peroxidase
R03186 (rxn02280): 3 H+ + 2 Ascorbate radical => L-Ascorbate + Dehydroascorbate. EC 1.11.1.11; KEGG R03186; MetaCyc RXN-3523; also called L-ascorbate peroxidase; L-ascorbate:hydrogen-peroxide oxidoreductase; L-ascorbic acid peroxidase; L-ascorbic acid-specific peroxidase
R09540 (rxn16382): H2O2 + 2 L-Ascorbate => 2 H2O + 2 H+ + 2 Ascorbate radical. EC 1.11.1.11; KEGG R09540; MetaCyc RXN-3521; Rhea 30263, 30264, 30265, 30266; also called L-ascorbate peroxidase; L-ascorbate:hydrogen-peroxide oxidoreductase; L-ascorbic acid peroxidase; L-ascorbic acid-specific peroxidase
L-ascorbate peroxidase (rxn23856): H2O2 + 2 L-Ascorbate => 2 H2O + 2 H+ + 2 Ascorbate radical. EC 1.11.1.11; KEGG R09540; MetaCyc RXN-3521; Rhea 30263, 30264, 30265, 30266; also called L-ascorbate:hydrogen-peroxide oxidoreductase; L-ascorbic acid peroxidase; L-ascorbic acid-specific peroxidase; ascorbate peroxidase; obsolete duplicate of rxn16382, rxn23857, rxn23858
L-ascorbate peroxidase (rxn23857): H2O2 + 2 L-Ascorbate => 2 H2O + 2 H+ + 2 Ascorbate radical. EC 1.11.1.11; KEGG R09540; MetaCyc RXN-3521; Rhea 30263, 30264, 30265, 30266; also called L-ascorbate:hydrogen-peroxide oxidoreductase; L-ascorbic acid peroxidase; L-ascorbic acid-specific peroxidase; ascorbate peroxidase; obsolete duplicate of rxn16382, rxn23856, rxn23858
L-ascorbate peroxidase (rxn23858): H2O2 + 2 L-Ascorbate => 2 H2O + 2 H+ + 2 Ascorbate radical. EC 1.11.1.11; KEGG R09540; MetaCyc RXN-3521; Rhea 30263, 30264, 30265, 30266; also called L-ascorbate:hydrogen-peroxide oxidoreductase; L-ascorbic acid peroxidase; L-ascorbic acid-specific peroxidase; ascorbate peroxidase; obsolete duplicate of rxn16382, rxn23856, rxn23857
L-ascorbate peroxidase (rxn27962): H2O2 + L-Ascorbate + H+ => 2 H2O + Dehydroascorbate. EC 1.11.1.11; KEGG R00644; MetaCyc RXN-12440; also called Ascorbic acid peroxidase; L-Ascorbate:hydrogen-peroxide oxidoreductase; L-ascorbate:hydrogen-peroxide oxidoreductase; L-ascorbic acid peroxidase; obsolete duplicate of rxn00444, rxn33639
L-ascorbate peroxidase 1, cytosolic (APX1) (rxn31205): H2O2 [inside] + L-Ascorbate [outside] + H+ [inside] => 2 H2O [inside] + Dehydroascorbate [outside]. EC 1.11.1.11; also called L-ascorbate peroxidase 1 (APX1)
RXN-3523 (rxn32055): 3 H+ + 2 Ascorbate radical => L-Ascorbate + Dehydroascorbate. EC 1.11.1.11; KEGG R03186; MetaCyc RXN-3523; also called L-ascorbate peroxidase; L-ascorbate:hydrogen-peroxide oxidoreductase; L-ascorbic acid peroxidase; L-ascorbic acid-specific peroxidase; obsolete duplicate of rxn02280, rxn32056
RXN-3523 (rxn32056): 3 H+ + 2 Ascorbate radical => L-Ascorbate + Dehydroascorbate. EC 1.11.1.11; KEGG R03186; MetaCyc RXN-3523; also called L-ascorbate peroxidase; L-ascorbate:hydrogen-peroxide oxidoreductase; L-ascorbic acid peroxidase; L-ascorbic acid-specific peroxidase; obsolete duplicate of rxn02280, rxn32055
L-ascorbate peroxidase (rxn33639): H2O2 + L-Ascorbate + H+ => 2 H2O + Dehydroascorbate. EC 1.11.1.11; KEGG R00644; MetaCyc RXN-12440; also called Ascorbic acid peroxidase; L-Ascorbate:hydrogen-peroxide oxidoreductase; L-ascorbate:hydrogen-peroxide oxidoreductase; L-ascorbic acid peroxidase; obsolete duplicate of rxn00444, rxn27962
unnamed reaction (rxn42898): 2 H2O => H2O2 + L-Ascorbate + H+. EC 1.11.1.11; MetaCyc RXN-12440; not balanced as written (MI:C:-6/H:-6/O:-6)
glutathione:lipid-hydroperoxide oxidoreductase (rxn06330): 2 GSH + Lipid hydroperoxide <=> 2 H2O + Oxidized glutathione + Lipid. EC 1.11.1.12; KEGG R03167; not balanced as written (CPDFORMERROR)
phospholipid hydroperoxide glutathione peroxidase (rxn17047): 2 GSH + H+ + A-LIPID-HYDROPEROXIDE <=> 2 H2O + Oxidized glutathione + Lipids. EC 1.11.1.12; MetaCyc 1.11.1.12-RXN; also called PHGPX; Peroxidation-inhibiting protein; glutathione:lipid-hydroperoxide oxidoreductase; hydroperoxide glutathione peroxidase; not balanced as written (CI:-1)
phospholipid hydroperoxide glutathione peroxidase (rxn27462): 2 GSH + H+ + A-LIPID-HYDROPEROXIDE <=> 2 H2O + Oxidized glutathione + Lipids. EC 1.11.1.12; MetaCyc 1.11.1.12-RXN; also called PHGPX; Peroxidation-inhibiting protein; glutathione:lipid-hydroperoxide oxidoreductase; hydroperoxide glutathione peroxidase; not balanced as written (CI:-1); obsolete duplicate of rxn17047
unnamed reaction (rxn41643): 2 GSH + A-LIPID-HYDROPEROXIDE <=> H2O + Alcohol. EC 1.11.1.12; MetaCyc 1.11.1.12-RXN; not balanced as written (MI:C:-20/H:-30/N:-6/O:-12/S:-2|CI:2)
Mn(II):hydrogen-peroxide oxidoreductase (rxn00008): H2O2 + 2 H+ => 2 H2O. EC 1.11.1.13; dG'0 -62.3 +/- 0.0 kcal/mol (Group contribution); KEGG R00011; MetaCyc MANGANESE-PEROXIDASE-RXN; also called Mn-dependent (NADH-oxidizing) peroxidase; manganese peroxidase; peroxidase-M2; not balanced as written (CI:2)
Mn(II):hydrogen-peroxide oxidoreductase (rxn20171): H2O2 + 2 Mn2+ + 2 H+ => 2 H2O + 2 Manganese(3+). EC 1.11.1.13, 2.4.1.25, 2.4.1.8, 3.2.1.20, 4.2.1.131; KEGG R00011, R01555, R06040, R07516; MetaCyc AMYLOMALT-RXN, MALTOSE-PHOSPHORYLASE-RXN, MANGANESE-PEROXIDASE-RXN, RXN-14260, RXN-14261, RXN-16055; BiGG AMALT1, AMALT2, AMALT3, MLTG1, MPL; Rhea 22776, 22777, 22778, 22779; also called Amylomaltase (maltopentaose); Amylomaltase (maltotetraose); Amylomaltase (maltotriose); Maltodextrin glucosidase (maltotriose)
manganoxidase (rxn22017): O2 + 4 Mn2+ + 4 H+ => 2 H2O + 4 Manganese(3+). EC 1.11.1.13, 1.16.3.-, 2.4.1.25, 2.4.1.8, 3.2.1.20, 4.2.1.131; KEGG R00011, R01555, R06040, R07516; MetaCyc AMYLOMALT-RXN, MALTOSE-PHOSPHORYLASE-RXN, MANGANESE-PEROXIDASE-RXN, RXN-11646, RXN-14260, RXN-14261; BiGG AMALT1, AMALT2, AMALT3, MLTG1, MPL; Rhea 52244, 52245, 52246, 52247; also called Amylomaltase (maltopentaose); Amylomaltase (maltotetraose); Amylomaltase (maltotriose); Maltodextrin glucosidase (maltotriose)
RXN-12291.c (rxn22749): Ni2+ + CARBON-MONOXIDE-DEHYDROGENASE-APO-FORM <=> Holo-CO-dehydrogenases. EC 1.11.1.13, 1.16.3.-, 2.4.1.25, 2.4.1.8, 3.2.1.20, 4.2.1.131; KEGG R00011, R01555, R06040, R07516; MetaCyc AMYLOMALT-RXN, MALTOSE-PHOSPHORYLASE-RXN, MANGANESE-PEROXIDASE-RXN, RXN-11646, RXN-12291, RXN-14260; BiGG AMALT1, AMALT2, AMALT3, MLTG1, MPL; also called Amylomaltase (maltopentaose); Amylomaltase (maltotetraose); Amylomaltase (maltotriose); Maltodextrin glucosidase (maltotriose); not balanced as written (CPDFORMERROR)
RXN-9643.c.metaexp.CPD-12575_CPD-12700 (rxn37425): UDP-glucose + 2-Hydroxy-2-methylbutyronitriles <=> UDP + H+ + Lotaustralin. EC 1.11.1.13, 1.16.3.-, 2.4.1.25, 2.4.1.63, 2.4.1.8, 3.2.1.20, 4.2.1.131; KEGG R00011, R01555, R06040, R07516; MetaCyc AMYLOMALT-RXN, MALTOSE-PHOSPHORYLASE-RXN, MANGANESE-PEROXIDASE-RXN, RXN-11646, RXN-12291, RXN-14260; BiGG AMALT1, AMALT2, AMALT3, MLTG1, MPL; also called Amylomaltase (maltopentaose); Amylomaltase (maltotetraose); Amylomaltase (maltotriose); Maltodextrin glucosidase (maltotriose)
maltose 6'-phosphate phosphohydrolase (rxn40273): H2O + maltose-6-phosphate => Phosphate + Maltose. EC 1.11.1.13, 1.16.3.-, 2.4.1.25, 2.4.1.63, 2.4.1.8, 3.1.3.90, 3.2.1.20, 4.2.1.131; dG'0 -3.8 +/- 0.7 kcal/mol (eQuilibrator); KEGG R00011, R01555, R06040, R07516, R10486; MetaCyc AMYLOMALT-RXN, MALTOSE-PHOSPHORYLASE-RXN, MANGANESE-PEROXIDASE-RXN, RXN-11646, RXN-12291, RXN-14260; BiGG AMALT1, AMALT2, AMALT3, MLTG1, MPL; Rhea 36295, 36296, 36297, 36298; also called Amylomaltase (maltopentaose); Amylomaltase (maltotetraose); Amylomaltase (maltotriose); Maltodextrin glucosidase (maltotriose)
Diarylpropane:oxygen,hydrogen-peroxide oxidoreductase (rxn03083): H2O2 + 1,2-Bis(3,4-dimethoxyphenyl)propane-1,3-diol => 4 H2O + Veratraldehyde + 1-(3,4-Dimethylphenyl)ethane-1,2-diol. EC 1.11.1.14; also called (C-C-bond-cleaving); not balanced as written (MI:H:6/O:1)
1,2-bis(3,4-dimethoxyphenyl)propane-1,3-diol:hydrogen-peroxide oxidoreductase (rxn11608): H2O2 + 1,2-Bis(3,4-dimethoxyphenyl)propane-1,3-diol => H2O + Veratraldehyde + 1-(3,4-Dimethoxyphenyl)ethane-1,2-diol. EC 1.11.1.14; KEGG R04461; also called 1,2-bis(3,4-dimethoxyphenyl)propane-1,3-diol:hydrogen-peroxide
LiP (rxn19474): H2O2 + (3,4-dimethoxyphenyl)methanol => 2 H2O + Veratraldehyde. EC 1.11.1.14; MetaCyc DIARYLPROPANE-PEROXIDASE-RXN; also called 1,2-bis(3,4-dimethoxyphenyl)propane-1,3-diol:hydrogen-peroxide oxidoreductase; diarylpropane oxygenase; diarylpropane peroxidase; diarylpropane:oxygen,hydrogen-peroxide oxidoreductase (C-C-bond-cleaving)
LiP (rxn19475): H2O2 + (3,4-dimethoxyphenyl)methanol => 2 H2O + Veratraldehyde. EC 1.11.1.14; MetaCyc DIARYLPROPANE-PEROXIDASE-RXN; also called 1,2-bis(3,4-dimethoxyphenyl)propane-1,3-diol:hydrogen-peroxide oxidoreductase; diarylpropane oxygenase; diarylpropane peroxidase; diarylpropane:oxygen,hydrogen-peroxide oxidoreductase (C-C-bond-cleaving); obsolete duplicate of rxn19474
unnamed reaction (rxn44167): H2O2 + 1-(3,4-dimethoxyphenyl)-2-(2-methoxyphenoxy)propane-1,3-diol => H2O + Glycolaldehyde + Guaiacol + Veratraldehyde. EC 1.11.1.14; MetaCyc RXN-17138; Rhea 48004, 48005, 48006, 48007
thiol-containing-reductant:hydroperoxide oxidoreductase (rxn07199): 2 RSH + ROOH <=> H2O + ROH + R-S-S-R. EC 1.11.1.15
thiol-containing-reductant:hydroperoxide oxidoreductase (rxn12013): 2 RSH + ROOH <=> H2O + Alcohol + R-S-S-R. EC 1.11.1.15; KEGG R07180
trypanothione:hydroperoxide oxidoreductase (rxn12052): TSH + ROOH <=> H2O + TSST + ROH. EC 1.11.1.15; KEGG R08362
tryparedoxin peroxidase (rxn17048): Alkyl-Hydro-Peroxides + 2 PROT-CYS <=> H2O + Alcohols + Protein-Disulfides. EC 1.11.1.15; MetaCyc 1.11.1.15-RXN; also called AhpC; PRDX; Peroxiredoxin; Prx; not balanced as written (MI:C:4/H:3/N:2/O:2|CI:-1)
RXN0-5468.c (rxn26351): Alkyl-Hydro-Peroxides + Red-Thioredoxin <=> H2O + Alcohols + Ox-Thioredoxin. EC 1.11.1.15; MetaCyc 1.11.1.15-RXN, RXN-22617, RXN0-5468
1.11.1.15-RXN.d (rxn27463): Alkyl-Hydro-Peroxides + 2 PROT-CYS <=> H2O + Alcohols + Protein-Disulfides. EC 1.11.1.15; MetaCyc 1.11.1.15-RXN; also called AhpC; PRDX; Peroxiredoxin; Prx; not balanced as written (MI:C:4/H:3/N:2/O:2|CI:-1); obsolete duplicate of rxn17048, rxn27464
Peroxiredoxin (rxn27464): Alkyl-Hydro-Peroxides + 2 PROT-CYS <=> H2O + Alcohols + Protein-Disulfides. EC 1.11.1.15; MetaCyc 1.11.1.15-RXN; also called AhpC; PRDX; Prx; TXNPx; not balanced as written (MI:C:4/H:3/N:2/O:2|CI:-1); obsolete duplicate of rxn17048, rxn27463
RXN0-5468.c.ecoexp.BUTANOL_BUTYL-HYDROPEROXIDE_Ox-Thioredoxin_Red-Thioredoxin (rxn37576): t-butyl hydroperoxide + Red-Thioredoxin <=> H2O + n-Butanol + Ox-Thioredoxin. EC 1.11.1.15
RXN0-5468.d (rxn38531): Alkyl-Hydro-Peroxides + Red-Thioredoxin <=> H2O + Alcohols + Ox-Thioredoxin. EC 1.11.1.15; MetaCyc 1.11.1.15-RXN, RXN-22617, RXN0-5468; obsolete duplicate of rxn26351
donor:hydrogen-peroxide oxidoreductase (rxn06406): H2O2 + Donor <=> 2 H2O + Oxidized donor. EC 1.11.1.16, 1.11.1.21, 1.11.1.7; KEGG R03532; not balanced as written (CPDFORMERROR)
reactive-black-5:hydrogen-peroxide oxidoreductase (rxn07440): H2O2 + Reactive black 5 => 2 H2O + Oxidized reactive black 5. EC 1.11.1.16; KEGG R07612; MetaCyc RXN-8666; also called VP; hybrid peroxidase; polyvalent peroxidase; versatile peroxidase
RXN0-267.c (rxn26026): H2O2 + Red-Thioredoxin <=> 2 H2O + Ox-Thioredoxin. EC 1.11.1.16; MetaCyc RXN-22620, RXN0-267
glutathione amide:hydrogen-peroxide oxidoreductase (rxn16407): H2O2 + 2 Glutathione amide => 2 H2O + Glutathione amide disulfide. EC 1.11.1.17; KEGG R09563; MetaCyc RXN-6701; Rhea 27437, 27438, 27439, 27440; also called glutathione amide-dependent peroxidase
bromide:hydrogen-peroxide oxidoreductase (rxn16347): H2O2 + 2 H+ + HBr + RH <=> 2 H2O + RBr. EC 1.11.1.18; KEGG R09505; not balanced as written (CI:-1)
bromide peroxidase (rxn21640): H2O2 + 2 H+ + HBr + RH <=> 2 H2O + Bromide. EC 1.11.1.18; MetaCyc RXN-11329; also called bromide:hydrogen-peroxide oxidoreductase; bromoperoxidase; eosinophil peroxidase; haloperoxidase (ambiguous); not balanced as written (CI:-1)
unnamed reaction (rxn40657): H2O2 + 2 H+ + HBr + RH <=> 2 H2O + Bromide. EC 1.11.1.18; MetaCyc RXN-11329; not balanced as written (CI:-1)
DyP (rxn22164): H2O2 + Reactive Blue 5 => 4 H+ + Phthalate + 2,2'-disulfonyl azobenzene + 3-[(4-amino-6-chloro-1,3,5-triazin-2-yl)amino]benzenesulfonate. EC 1.11.1.19; MetaCyc RXN-11813; also called DyP-type peroxidase; Reactive-Blue-5:hydrogen-peroxide oxidoreductase; dye decolorizing peroxidase; not balanced as written (CI:2)
unnamed reaction (rxn46508): 2 H2O2 + Reactive Blue 5 => 2 H2O + 2 H+ + Phthalate + 2,2'-disulfonyl azobenzene + 3-[(4-amino-6-chloro-1,3,5-triazin-2-yl)amino]benzenesulfonate. EC 1.11.1.19; MetaCyc RXN-11813
thioredoxin:(5Z,9alpha,11alpha,13E,15S)-9,11-epidioxy-15-hydroxy-prosta-5,13-dienoate oxidoreductase (rxn16348): Prostaglandin H2 + trdrd <=> PGF2a + trdox. EC 1.11.1.20; KEGG R09506
prostamide/prostaglandin F2alpha synthase (rxn22405): Prostaglandin H2 + Red-Thioredoxin <=> PGF2a + Ox-Thioredoxin. EC 1.11.1.20; MetaCyc RXN-12122; also called prostamide F synthase; prostamide/PGF synthase; prostamide/prostaglandin F synthase; tPGF synthase
hydrogen-peroxide:hydrogen-peroxide oxidoreductase (rxn00006): 2 H2O2 => 2 H2O + O2. EC 1.11.1.21, 1.11.1.6; dG'0 -45.4 +/- 0.0 kcal/mol (Group contribution); KEGG R00009; MetaCyc CATAL-RXN, RXN-12121; BiGG CAT, CATp, CTA1, CTT1; Rhea 20309, 20310, 20311, 20312; also called Catalase; caperase; catalase A; catalase-peroxidase
methanol:hydrogen-peroxide oxidoreductase (rxn00427): H2O2 + Methanol => 2 H2O + Formaldehyde. EC 1.11.1.21, 1.11.1.6, 1.11.1.7; KEGG R00602; MetaCyc RXN-14189; BiGG PRDX; Rhea 30691, 30692, 30693, 30694; also called Hydorogen-peroxide:hydrogen-peroxide oxidoreductase; Peroxidase (multiple substrates); R_methanol_hydrogen_peroxide_oxidoreductase
L-Phenylalanine:oxygen 2-oxidoreductase (decarboxylating) (rxn00489): O2 + L-Phenylalanine => H2O + CO2 + 2-Phenylacetamide. EC 1.11.1.21, 1.11.1.7, 1.13.12.9; KEGG R00690, R00698; MetaCyc PHENYLALANINE-2-MONOOXYGENASE-RXN; Rhea 10712, 10713, 10714, 10715; also called L-phenylalanine oxidase (deaminating and decarboxylating); L-phenylalanine:oxygen oxidoreductase (decarboxylating); phenylalanine (deaminating, decarboxylating)oxidase; phenylalanine 2-monooxygenase
Donor:hydrogen-peroxide oxidoreductase (rxn06186): Coniferol <=> Guaiacyl lignin. EC 1.11.1.21, 1.11.1.7; KEGG R02596; not balanced as written (CPDFORMERROR)
Donor:hydrogen-peroxide oxidoreductase (rxn06530): Sinapyl alcohol <=> Syringyl lignin. EC 1.11.1.21, 1.11.1.7; KEGG R03919; not balanced as written (CPDFORMERROR)
Donor:hydrogen-peroxide oxidoreductase (rxn06552): p-Coumaryl alcohol <=> p-Hydroxyphenyl lignin. EC 1.11.1.21, 1.11.1.7; KEGG R04007; not balanced as written (CPDFORMERROR)
donor:hydrogen-peroxide oxidoreductase (rxn07276): 5-Hydroxyconiferyl alcohol <=> 5-Hydroxy-guaiacyl lignin. EC 1.11.1.21, 1.11.1.7; KEGG R07443; not balanced as written (CPDFORMERROR)
R02670 (rxn11962): 4 O2 + 2 3-Hydroxyanthranilate => 2 H2O2 + 2 H+ + 2 O2- + Cinnavalininate. EC 1.11.1.21, 1.11.1.6; KEGG R02670
L-phenylalanine:oxygen oxidoreductase (decarboxylating) (rxn14316): O2 + L-Phenylalanine => H2O + CO2 + 2-Phenylacetamide. EC 1.11.1.21, 1.11.1.7, 1.13.12.9; KEGG R00690, R00698; MetaCyc PHENYLALANINE-2-MONOOXYGENASE-RXN; Rhea 10712, 10713, 10714, 10715; also called L-Phenylalanine:oxygen 2-oxidoreductase (decarboxylating); L-phenylalanine oxidase (deaminating and decarboxylating); L-phenylalanine:oxygen 2-oxidoreductase (decarboxylating); phenylalanine (deaminating, decarboxylating)oxidase; obsolete duplicate of rxn00489, rxn32630
CAT (rxn19264): 2 H2O2 => 2 H2O + O2. EC 1.11.1.21, 1.11.1.6; dG'0 -45.4 +/- 0.0 kcal/mol (Group contribution); KEGG R00009; MetaCyc CATAL-RXN, RXN-12121; BiGG CAT, CATp, CTA1, CTT1; Rhea 20309, 20310, 20311, 20312; also called Catalase; caperase; catalase A; catalase-peroxidase; obsolete duplicate of rxn00006, rxn22404, rxn27744, rxn31381
catalase-peroxidase (rxn22402): H2O2 + Donor-H2 <=> 2 H2O + Acceptor. EC 1.11.1.21; MetaCyc RXN-12120, RXN-8667; also called donor:hydrogen-peroxide oxidoreductase; katG (gene name); not balanced as written (CPDFORMERROR)
catalase-peroxidase (rxn22403): H2O2 + Donor-H2 <=> 2 H2O + Acceptor. EC 1.11.1.21; MetaCyc RXN-12120, RXN-8667; also called donor:hydrogen-peroxide oxidoreductase; katG (gene name); not balanced as written (CPDFORMERROR); obsolete duplicate of rxn22402
catalase-peroxidase (rxn22404): 2 H2O2 => 2 H2O + O2. EC 1.11.1.21, 1.11.1.6; dG'0 -45.4 +/- 0.0 kcal/mol (Group contribution); KEGG R00009; MetaCyc CATAL-RXN, RXN-12121; BiGG CAT, CATp, CTA1, CTT1; Rhea 20309, 20310, 20311, 20312; also called Catalase; caperase; catalase A; donor:hydrogen-peroxide oxidoreductase; obsolete duplicate of rxn00006, rxn19264, rxn27744, rxn31381
Catalase (rxn27744): 2 H2O2 => 2 H2O + O2. EC 1.11.1.21, 1.11.1.6; dG'0 -45.4 +/- 0.0 kcal/mol (Group contribution); KEGG R00009; MetaCyc CATAL-RXN, RXN-12121; BiGG CAT, CATp, CTA1, CTT1; Rhea 20309, 20310, 20311, 20312; also called caperase; catalase A; catalase-peroxidase; donor:hydrogen-peroxide oxidoreductase; obsolete duplicate of rxn00006, rxn19264, rxn22404, rxn31381
CATAL-RXN.d (rxn31381): 2 H2O2 => 2 H2O + O2. EC 1.11.1.21, 1.11.1.6; dG'0 -45.4 +/- 0.0 kcal/mol (Group contribution); KEGG R00009; MetaCyc CATAL-RXN, RXN-12121; BiGG CAT, CATp, CTA1, CTT1; Rhea 20309, 20310, 20311, 20312; also called Catalase; caperase; catalase A; catalase-peroxidase; obsolete duplicate of rxn00006, rxn19264, rxn22404, rxn27744
R_methanol_hydrogen_peroxide_oxidoreductase (rxn31397): H2O2 + Methanol => 2 H2O + Formaldehyde. EC 1.11.1.21, 1.11.1.6, 1.11.1.7; KEGG R00602; MetaCyc RXN-14189; BiGG PRDX; Rhea 30691, 30692, 30693, 30694; also called Hydorogen-peroxide:hydrogen-peroxide oxidoreductase; Peroxidase (multiple substrates); methanol:hydrogen-peroxide oxidoreductase; obsolete duplicate of rxn00427
L-phenylalanine:oxygen oxidoreductase (decarboxylating) (rxn32630): O2 + L-Phenylalanine => H2O + CO2 + 2-Phenylacetamide. EC 1.11.1.21, 1.11.1.7, 1.13.12.9; KEGG R00690, R00698; MetaCyc PHENYLALANINE-2-MONOOXYGENASE-RXN; Rhea 10712, 10713, 10714, 10715; also called L-Phenylalanine:oxygen 2-oxidoreductase (decarboxylating); L-phenylalanine oxidase (deaminating and decarboxylating); L-phenylalanine:oxygen 2-oxidoreductase (decarboxylating); phenylalanine (deaminating, decarboxylating)oxidase; obsolete duplicate of rxn00489, rxn14316
unnamed reaction (rxn43238): NADPH + H+ + Hydroperoxy-Fatty-Acids <=> H2O + NADP + Hydroxy-fatty-acids. EC 1.11.1.22; MetaCyc RXN-13944; not balanced as written (CPDFORMERROR)
(S)-2-hydroxypropylphosphonate,NADH:oxygen epoxidase (rxn39924): H2O2 + 2-Hydroxypropylphosphonate => 2 H2O + Fosfomycin. EC 1.11.1.23; KEGG R08863; MetaCyc RXN-9011; Rhea 10808, 10809, 10810, 10811